probable sulfate transporter (PA0029)

Organism: Pseudomonas aeruginosa PAO1
Location: Cytoplasmic Membrane
General function: sulfate transport
Specific function: sulfate transmembrane transporter activity